Pathway figure: New Antitumor Direction: Tumor-Specific Endothelial Cells
Paper: A New Antitumor Direction: Tumor-Specific Endothelial Cells. Jing Liang, et al. Front Oncol. 2021;11:756334. PMC8721012, F5
Text mining of the figure suggests these Homo sapiens genes: CCL2, CCL22, ECT, HSPA12B, MTOR, GSK3B, FGF2
Text mining of the figure suggests these Mus musculus genes: Ccl2, Ccl22, Hspa12b, Mtor, Fgf2, Tme, Caf

Caption: In TME, the various components interact to promote the development of ECs in the direction of promoting angiogenesis. ECs can induce M2 polarization of macrophages through PI3K/Akt/mTOR, and may recruit TAMs to tumor sites through the Ang-2/TIE2 signaling pathway to promote tumor progression. TAMs secrete a large number of pro-angiogenic factors (VEGF, FGF2, MMPs, etc.) to promote the proliferation of ECs, leading to tumor angiogenesis. The chemokines (CCL2, CXCL8, etc.) secreted by ECs recruit MDSCs to the tumor and play a tumor-promoting effect. ECs generate CAFs through EndoMT, and the generated CAFs secrete pro-angiogenic factors to stimulate ECs and promote tumor angiogenesis. After ECM is degraded by MMPs, it increases the migration of ECs and promotes tumor angiogenesis.
